MNXR145471: GTP:phosphoenolpyruvate guanylyltransferase

Reaction: GTP + H(+) + phosphoenolpyruvate = diphosphate + enolpyruvoyl-2-diphospho-5'-guanosine
Mass and charge balanced.
EC numbers: 2.7.7.105 (phosphoenolpyruvate guanylyltransferase)

The same reaction in each source database:
- KEGG R12646 (GTP:phosphoenolpyruvate guanylyltransferase): Phosphoenolpyruvate + GTP <=> Enolpyruvoyl-2-diphospho-5'-guanosine + Diphosphate
- MetaCyc RXN-8077: phosphoenolpyruvate + GTP + H+ => enolpyruvoyl-2-diphospho-5'-guanosine + diphosphate
- Rhea 30519: phosphoenolpyruvate + GTP + H(+) = enolpyruvoyl-2-diphospho-5'-guanosine + diphosphate
